DTTP biosynthesis in Buchnera aphidicola subsp. Schizaphis graminum (strain Sg)

Class: Pyrimidine metabolism

Member: Thymidylate synthase, gene thyA (BUsg_425), UniProt Q8K9C3, EC 2.1.1.45
  dUMP + (6R)-5,10-methylene-5,6,7,8-tetrahydrofolate = 7,8-dihydrofolate + dTMP [RHEA:12104]
  Location: Cytoplasm
  Evidence for the pathway: by sequence model
